Possible Homo sapiens genes, matched automatically to the figure's text: HGF, EGF, EGFR, ROS1, ALK

Caption: QSP model overview and flow of multiscale model calibration, validation and analyses. A mechanism-based multiscale QSP model was formulated to investigate the therapeutic potential of various intervention strategies in NSCLC patients exhibiting MET aberrancy. At the cell signaling level, key receptor tyrosine kinase pathways implicated in NSCLC cell proliferation including MET, EGFR, ALK, and ROS1 were incorporated and validated against multi-modal in vitro data. The cell-level model was then extended to the preclinical in vivo level by adding pharmacokinetic components of different drugs, and the model was calibrated against tumor growth profiles under a number of treatment scenarios in mice. Then at the clinical level, the QSP model was updated and utilized to create virtual patient populations that can accurately simulate clinical efficacy readouts of different MET-targeted therapies. Additional clinical level analyses include assessing new combination treatment strategies, evaluating possibility of dose optimization, and predicting individualized treatment plans by incorporating patient-derived organoid testing data
Paper: Combining mechanistic quantitative systems pharmacology modeling and patient-derived organoid testing in MET-aberrant non-small cell lung cancer for high-throughput combination efficacy analysis and personalized treatment design. Jingjing Hu, et al. Front Pharmacol. 2025 Nov 24;16(NA). PMC12682884, F1
Pathway figure: QSP model overview and flow of multiscale model calibration, validation and analyses
